A KEGG ortholog group

Functional classification:
KEGG Orthology (KO) > Not Included in Pathway or Brite > Poorly characterized > Function unknown

This ortholog is uncharacterized protein.
KEGG ortholog K09916

Genes in model organisms:
Escherichia coli K-12 MG1655: yeaC
Pseudomonas aeruginosa PAO1: PA3085

Cross-references:
COG: COG3139
